hypothetical protein (PA0335)

Organism: Pseudomonas aeruginosa PAO1
Location: Cytoplasmic
General function: metabolic process
Specific function: phosphatase activity